IL‐27‐mediated immune regulation through JAK‐STAT signaling in nonimmune cells
IL‐27: A Double‐Edged Sword in Immune Regulation via JAK‐STAT Orchestration. Xiangqi Zhang, et al. J Immunol Res. 2026;2026(NA). PMC13239342, F3

Schematic of IL‐27‐mediated immune regulation through JAK‐STAT signaling in nonimmune cells. This diagram highlights how IL‐27, by activating the JAK‐STAT signaling pathway, exerts opposing pro‐inflammatory and anti‐inflammatory/protective functions in various nonimmune cells. Pro‐inflammatory pathways (left) show that IL‐27 can stimulate oral epithelial cells to produce Th1‐type cytokines through the STAT3/Akt axis, drive fibroblast‐like synoviocytes (FLSs) to secrete pro‐inflammatory mediators and matrix metalloproteinases (MMPs) via the STAT1 axis, and enhance the antigen presentation and chemokine secretion effects of cancer cells. Conversely, the anti‐inflammatory pathways (right) indicate that IL‐27 can exert neuroprotective effects through STAT3 signaling in neurons, suppress intraocular inflammation via STAT1 signaling in retinal cells, inhibit enteritis through the STAT3/GLP‐1 axis in intestinal cells, and upregulate immunosuppressive molecules or inhibit proangiogenic factors in cancer cells via STAT1 signaling (created with Figdraw, https://www.figdraw.com). RA: rheumatoid arthritis; SOCS1: suppressor of cytokine signaling 1

Possible Homo sapiens genes, matched automatically to the figure's text: STAT3, STAT1, SOCS1
